protein-disulfide reductase
Rhea reaction RHEA:18753

Enzyme classification: EC 1.8.1.8, protein-disulfide reductase
Equation: [protein]-dithiol + NADP(+) = [protein]-disulfide + NADPH + H(+)
Left side:
- [protein]-dithiol: GENERIC:10594; reactive part L-cysteine residue (CHEBI:29950, position C1); reactive part L-cysteine residue (CHEBI:29950, position C2)
- NADP(+) [NADP(3−)]: CHEBI:58349; formula C21H25N7O17P3, charge -3; SMILES NC(=O)c1ccc[n+]([C@@H]2O[C@H](COP(=O)([O-])OP(=O)([O-])OC[C@H]3O[C@@H](n4cnc5c(N)ncnc54)[C@H](OP(=O)([O-])[O-])[C@@H]3O)[C@@H](O)[C@H]2O)c1
Right side:
- [protein]-disulfide: GENERIC:10593; reactive part L-cystine residue (CHEBI:50058)
- NADPH [NADPH(4−)]: CHEBI:57783; formula C21H26N7O17P3, charge -4; SMILES NC(=O)C1=CN([C@@H]2O[C@H](COP(=O)([O-])OP(=O)([O-])OC[C@H]3O[C@@H](n4cnc5c(N)ncnc54)[C@H](OP(=O)([O-])[O-])[C@@H]3O)[C@@H](O)[C@H]2O)C=CC1
- H(+) [hydron]: CHEBI:15378; formula H, charge 1; SMILES [H+]
Reaction SMILES (left to right): *N[C@@H](CS)C(*)=O.*N[C@@H](CS)C(*)=O.NC(=O)C1=CC=C[N+]([C@@H]2O[C@H](COP(=O)([O-])OP(=O)([O-])OC[C@H]3O[C@@H](N4C=NC5=C4N=CN=C5N)[C@H](OP(=O)([O-])[O-])[C@@H]3O)[C@@H](O)[C@H]2O)=C1>>*N[C@@H](CSSC[C@H](N*)C(*)=O)C(*)=O.NC(=O)C1=CN([C@@H]2O[C@H](COP(=O)([O-])OP(=O)([O-])OC[C@H]3O[C@@H](N4C=NC5=C4N=CN=C5N)[C@H](OP(=O)([O-])[O-])[C@@H]3O)[C@@H](O)[C@H]2O)C=CC1.[H+]
Status: approved, chemically balanced.
Gene Ontology function: GO:0047134 protein-disulfide reductase [NAD(P)H] activity
Cross-references: MetaCyc 1.6.4.4-RXN; KEGG R03914

Enzymes curated in Swiss-Prot (64 proteins, 56 organisms):
- Mus musculus (Mouse): Nxn, Nucleoredoxin (P97346; experimental; PMID:9119370)
- Actinobacillus pleuropneumoniae serotype 5b (strain L20): dsbD, Thiol:disulfide interchange protein DsbD (A3N207; by sequence model)
- Arabidopsis thaliana (Mouse-ear cress): At1g60420, Probable nucleoredoxin 1 (O80763); At4g31240, Probable nucleoredoxin 3 (Q8VZQ0)
- Bos taurus (Bovine): NXN, Nucleoredoxin (A6QLU8)
- Campylobacter jejuni (strain RM1221): dsbD, Thiol:disulfide interchange protein DsbD (Q5HVG7; by sequence model)
- Campylobacter jejuni subsp. jejuni serotype O:2 (strain ATCC 700819 / NCTC 11168): dsbD, Thiol:disulfide interchange protein DsbD (Q9PHR3)
- Citrobacter koseri (strain ATCC BAA-895 / CDC 4225-83 / SGSC4696): dsbD, Thiol:disulfide interchange protein DsbD (A8AMR4; by sequence model)
- Colwellia psychrerythraea (strain 34H / ATCC BAA-681) (Vibrio psychroerythus): dsbD, Thiol:disulfide interchange protein DsbD (Q487R3; by sequence model)
- Cronobacter sakazakii (strain ATCC BAA-894) (Enterobacter sakazakii): dsbD, Thiol:disulfide interchange protein DsbD (A7MMC7; by sequence model)
- Danio rerio (Zebrafish) (Brachydanio rerio): nxn, Nucleoredoxin (Q503L9)
- Escherichia coli (strain K12): trxC, Thioredoxin 2 (P0AGG4); dsbD, Thiol:disulfide interchange protein DsbD (P36655)
- Escherichia coli (strain UTI89 / UPEC): dsbD, Thiol:disulfide interchange protein DsbD (Q1R3C4; by sequence model)
- Escherichia coli O157:H7: trxC, Thioredoxin 2 (P0AGG6); dsbD, Thiol:disulfide interchange protein DsbD (P58162; by sequence model)
- Escherichia coli O6:H1 (strain CFT073 / ATCC 700928 / UPEC): trxC, Thioredoxin 2 (P0AGG5); dsbD, Thiol:disulfide interchange protein DsbD (Q8CVH5; by sequence model)
- Escherichia coli O6:K15:H31 (strain 536 / UPEC): dsbD, Thiol:disulfide interchange protein DsbD (Q0T9Q5; by sequence model)
- Haemophilus ducreyi (strain 35000HP / ATCC 700724): dsbD, Thiol:disulfide interchange protein DsbD (Q7VMZ4; by sequence model)
- Haemophilus influenzae (strain 86-028NP): dsbD, Thiol:disulfide interchange protein DsbD (Q4QM23; by sequence model)
- Haemophilus influenzae (strain ATCC 51907 / DSM 11121 / KW20 / Rd): dsbD, Thiol:disulfide interchange protein DsbD (P44919)
- Haemophilus influenzae (strain PittEE): dsbD, Thiol:disulfide interchange protein DsbD (A5UDI9; by sequence model)
- Haemophilus influenzae (strain PittGG): dsbD, Thiol:disulfide interchange protein DsbD (A5UI29; by sequence model)
- Homo sapiens (Human): NXN, Nucleoredoxin (Q6DKJ4)
- Idiomarina loihiensis (strain ATCC BAA-735 / DSM 15497 / L2-TR): dsbD, Thiol:disulfide interchange protein DsbD (Q5QVU3; by sequence model)
- Klebsiella pneumoniae subsp. pneumoniae (strain ATCC 700721 / MGH 78578): dsbD, Thiol:disulfide interchange protein DsbD (A6TH46; by sequence model)
- Neisseria meningitidis serogroup A / serotype 4A (strain DSM 15465 / Z2491): dsbD, Thiol:disulfide interchange protein DsbD (Q9JTL9)
- Neisseria meningitidis serogroup B (strain ATCC BAA-335 / MC58): dsbD, Thiol:disulfide interchange protein DsbD (Q9JYM0)
- Oryza sativa subsp. japonica (Rice): Os01g0794400, Probable nucleoredoxin 2 (Q0JIL1); Os04g0608600, Probable nucleoredoxin 3 (Q7XPE8); Os03g0405500, Probable nucleoredoxin 1-1 (Q7Y0E8); Os03g0405900, Probable nucleoredoxin 1-2 (Q7Y0F2)
- Pasteurella multocida (strain Pm70): dsbD, Thiol:disulfide interchange protein DsbD (Q9CP40)
- Pectobacterium atrosepticum (strain SCRI 1043 / ATCC BAA-672) (Erwinia carotovora subsp. atroseptica): dsbD, Thiol:disulfide interchange protein DsbD (Q6D9J6; by sequence model)
- Photorhabdus laumondii subsp. laumondii (strain DSM 15139 / CIP 105565 / TT01) (Photorhabdus luminescens subsp. laumondii): dsbD, Thiol:disulfide interchange protein DsbD (Q7MZX2; by sequence model)
- Pseudoalteromonas atlantica (strain T6c / ATCC BAA-1087): dsbD, Thiol:disulfide interchange protein DsbD (Q15ZS2; by sequence model)
- Pseudomonas aeruginosa (strain ATCC 15692 / DSM 22644 / CIP 104116 / JCM 14847 / LMG 12228 / 1C / PRS 101 / PAO1): dsbD1, Thiol:disulfide interchange protein DsbD 1 (Q9HUW5; by sequence model); dsbD2, Thiol:disulfide interchange protein DsbD 2 (Q9I104; by sequence model)
- Pseudomonas fluorescens (strain ATCC BAA-477 / NRRL B-23932 / Pf-5): dsbD, Thiol:disulfide interchange protein DsbD (Q4K909; by sequence model)
- Pseudomonas sp. (strain JR1 / K1): dsbD, Thiol:disulfide interchange protein DsbD (Q9KJZ3)
- Ralstonia nicotianae (strain ATCC BAA-1114 / GMI1000) (Ralstonia solanacearum): dsbD, Thiol:disulfide interchange protein DsbD (Q8XV41)
- Salmonella choleraesuis (strain SC-B67): dsbD, Thiol:disulfide interchange protein DsbD (Q57GQ5; by sequence model)
- Salmonella paratyphi A (strain ATCC 9150 / SARB42): dsbD, Thiol:disulfide interchange protein DsbD (Q5PIQ0; by sequence model)
- Salmonella typhi: dsbD, Thiol:disulfide interchange protein DsbD (Q8Z1A8; by sequence model)
- Salmonella typhimurium (strain LT2 / SGSC1412 / ATCC 700720): dsbD, Thiol:disulfide interchange protein DsbD (Q8ZKC3; by sequence model)
- Shigella boydii serotype 4 (strain Sb227): dsbD, Thiol:disulfide interchange protein DsbD (Q31T72; by sequence model)
- Shigella dysenteriae serotype 1 (strain Sd197): dsbD, Thiol:disulfide interchange protein DsbD (Q328D2; by sequence model)
- Shigella flexneri: trxC, Thioredoxin 2 (P0AGG7)
- Shigella flexneri serotype 5b (strain 8401): dsbD, Thiol:disulfide interchange protein DsbD (Q0SXE3; by sequence model)
- Shigella sonnei (strain Ss046): dsbD, Thiol:disulfide interchange protein DsbD (Q3YUK4; by sequence model)
- Sodalis glossinidius (strain morsitans): dsbD, Thiol:disulfide interchange protein DsbD (Q2NW99; by sequence model)
- Tatumella citrea (Pantoea citrea): dsbD, Thiol:disulfide interchange protein DsbD (Q9XDB2)
- Vibrio cholerae serotype O1 (strain ATCC 39315 / El Tor Inaba N16961): dsbD, Thiol:disulfide interchange protein DsbD (Q9KNN1)
- Vibrio parahaemolyticus serotype O3:K6 (strain RIMD 2210633): dsbD, Thiol:disulfide interchange protein DsbD (Q87KW0; by sequence model)
- Vibrio vulnificus (strain CMCP6): dsbD, Thiol:disulfide interchange protein DsbD (Q8DCZ0; by sequence model)
- Vibrio vulnificus (strain YJ016): dsbD, Thiol:disulfide interchange protein DsbD (Q7MGV6; by sequence model)
- Xenopus laevis (African clawed frog): nxn, Nucleoredoxin (Q6GM16)
- Yersinia enterocolitica serotype O:8 / biotype 1B (strain NCTC 13174 / 8081): dsbD, Thiol:disulfide interchange protein DsbD (A1JIN7; by sequence model)
- Yersinia pestis: dsbD, Thiol:disulfide interchange protein DsbD (Q8ZIY9; by sequence model)
- Yersinia pestis (strain Pestoides F): dsbD, Thiol:disulfide interchange protein DsbD (A4TRR6; by sequence model)
- Yersinia pestis bv. Antiqua (strain Antiqua): dsbD, Thiol:disulfide interchange protein DsbD (Q1C0X4; by sequence model)
- Yersinia pestis bv. Antiqua (strain Nepal516): dsbD, Thiol:disulfide interchange protein DsbD (Q1CEC8; by sequence model)
- Yersinia pseudotuberculosis serotype I (strain IP32953): dsbD, Thiol:disulfide interchange protein DsbD (Q66FE1; by sequence model)

Literature: PMID:9119370, PMID:13712218
